intermembrane transport protein PqiB/LetB
KEGG ortholog K06192
Symbol: pqiB, letB

## Functional classification
  KEGG Orthology (KO) > Brite Hierarchies > Protein families: signaling and cellular processes > Transporters
  Transporters > Other transporters > Others

## Genes in model organisms
  Escherichia coli K-12 MG1655: pqiB, letB
  Pseudomonas aeruginosa PAO1: PA4689

## Cross-references
  COG: COG3008
  TC: 9.A.69.1

## References
  Koh YS and Roe JH. Isolation of a novel paraquat-inducible (pqi) gene regulated by the soxRS locus in Escherichia coli. J Bacteriol 177:2673-8 (1995) PMID:7751275
  Nakayama T and Zhang-Akiyama QM. pqiABC and yebST, Putative mce Operons of Escherichia coli, Encode Transport Pathways and Contribute to Membrane Integrity. J Bacteriol 199:e00606-16 (2017) doi:10.1128/JB.00606-16
  Ekiert DC et al. Architectures of Lipid Transport Systems for the Bacterial Outer Membrane. Cell 169:273-285.e17 (2017) doi:10.1016/j.cell.2017.03.019
  Isom GL et al. LetB Structure Reveals a Tunnel for Lipid Transport across the Bacterial Envelope. Cell 181:653-664.e19 (2020) doi:10.1016/j.cell.2020.03.030
